Butanol synthesis by the fermentation pathway of Clostridium acetobutylicum
Microbial‐based motor fuels: science and technology. Lawrence P. Wackett. Microb Biotechnol. 2008 May;1(3):211-225. PMC3815883, F2
